Pathway figure: Working model describing how MYPN and PALLD may promote SRF signalling
Paper: Myopalladin promotes muscle growth through modulation of the serum response factor pathway. Maria Carmela Filomena, et al. J Cachexia Sarcopenia Muscle. 2020 Feb;11(1):169-194. PMC7015241, F10
Text mining of the figure suggests these Homo sapiens genes: MYPN, PALLD, SRF

Caption: Working model describing how MYPN and PALLD may promote SRF signalling. The SRF coactivator MRTF‐A is sequestered in the cytoplasm through binding to G‐actin and incorporation of G‐actin into F‐actin filaments releases MRTF‐A, allowing it to translocate to the nucleus where it binds and activates the SRF transcription factor. Thus, the nuclear accumulation of MRTF‐A, and consequently SRF activity, is regulated by the F‐actin/G‐actin ratio. MYPN inhibits actin polymerization but strongly prevents actin depolymerization, with the net result of increasing the F‐actin/G‐actin ratio, stimulating the SRF signalling pathway. PALLD both promotes actin polymerization and inhibits actin depolymerization and thus has an even stronger activating effect on the SRF pathway. Both MYPN and PALLD bind to the central region of MRTF‐A, comprising its SAP and LZ domains, possibly further affecting the localization or activity of MRTF‐A.
